MNXR157162: Exchange of Tridecanoyl Thanolamide (C13:0)

Reaction: N-tridecanoyl-ethanolamine [side 1] = N-tridecanoyl-ethanolamine [side 2]
Mass and charge balanced. Transport between compartments.

The same reaction in each source database:
- BiGG EX_trideceth_e (Exchange of Tridecanoyl Thanolamide (C13:0)): Tridecanoyl Thanolamide (C13:0) [model boundary] = Tridecanoyl Thanolamide (C13:0) [extracellular]
